MNXR207055: reaction in the MetaNetX namespace

Reaction: PMF [side 1] + Tyrosyl-Leucyl-Arginine [side 1] = PMF [side 2] + Tyrosyl-Leucyl-Arginine [side 2]
Mass and charge balanced. Transport between compartments.
Compounds:
- PMF (MNXM01; mnx:PMF), H, charge 1, SMILES [H+]
- Tyrosyl-Leucyl-Arginine (MNXM1560794; vmhM:tyrleuarg), C21H35N6O5, charge 1, SMILES [H]/N=C(/N)NCCCC(N=C(O)C(CC(C)C)N=C(O)C([NH3+])CC1=CC=C(O)C=C1)C(=O)O

The same reaction in each source database:
- VMH TYRLEUARGt: h [extracellular] + Tyrosyl-Leucyl-Arginine [extracellular] => h [cytosol] + Tyrosyl-Leucyl-Arginine [cytosol]
